BIN1: pathway-derived functional interactions
Reactome functional interaction network. Organism: Homo sapiens.

BIN1 is acted on by [activation] ARF6, PPP1CA.
BIN1 is acted on by [expression control] EP300, HDAC2, MAX, NANOG, POU5F1, REST, TCF12.
BIN1 is functionally linked, without direction, to [same complex, shared input] AAK1, ACTR2, ACTR3, ADRB2, AGFG1, AP2A1, AP2A2, AP2B1, AP2M1, AP2S1, APOB, AREG, ARPC1A, ARPC2, ARPC3, ARPC4, ARPC5, ARRB1, ARRB2, AVP, AVPR2, BTC, CBL, CD3D, CD3G, CD4, CFTR, CHRM2, CLTA, CLTB, CLTC, CLTCL1, CTTN, DAB2, DNAJC6, DNM2, DVL2, EGF, EGFR, EPGN, EPN1, EPN2, EPS15, EPS15L1, EREG, FNBP1, FNBP1L, FZD4, GAK, GAPVD1, GRB2, HBEGF, HGS, HIP1, HIP1R, HSPA8, IGF2R, IL7R, ITSN1, KIAA0319, LDLR, LDLRAP1, LRP2, M6PR, NECAP1, OCRL, PACSIN2, PICALM, RAB5A, REPS1, REPS2, RPS27A, SCARB2, SGIP1, SH3GL2, SH3KBP1, SLC18A3, SLC2A8, SNX9, STAM, STAM2, STON2, SYNJ1, SYNJ2, SYT1, SYT2, SYT9, TF, TFRC, TGFA, TGOLN2, TP73, TRIP10, UBA52, UBB, UBC, VAMP2, VAMP3, VAMP4, VAMP7, VAMP8, WASL, WNT5A.
BIN1 is functionally linked, without direction, to [same complex] AMPH, ASAP2.
BIN1 is functionally linked, without direction, to [shared input] FCHO1, FCHO2, PIK3C2A.